KEAP1
Type: protein
Organism: Homo sapiens
Identifier: Q14145
Protein name: Kelch-like ECH-associated protein 1

Targets:
- KEAP1 up-regulates the activity of CUL3 by binding. PMID 15983046
- KEAP1 up-regulates the activity of Cullin 3-RBX1-Skp1 (complex) by binding. PMID 17046835
- KEAP1 down-regulates NFE2L2 by binding. PMID 24997453
- KEAP1 destabilizes PGAM5 by binding. PMID 17046835
- KEAP1 is a component of CUL3-RBX1-KEAP1 (complex). PMID 24138990
- KEAP1 down-regulates the quantity of NFE2L2 by ubiquitination. PMID 31257023